ARL8B (ADP-ribosylation factor-like 8B)
Signalling relations curated in SPIKE. Organism: Homo sapiens.

- Interacts with: DLEU1 (IP) [PMID 16169070]; ATP5MF (IP) [PMID 16169070]